(E)-caffeate + H(+) = 3,4-dihydroxystyrene + CO2
Rhea reaction RHEA:75055

Left side:
- (E)-caffeate [trans-caffeate]: CHEBI:57770; formula C9H7O4, charge -1; SMILES O=C([O-])/C=C/c1ccc(O)c(O)c1
- H(+) [hydron]: CHEBI:15378; formula H, charge 1; SMILES [H+]
Right side:
- 3,4-dihydroxystyrene: CHEBI:1390; formula C8H8O2, charge 0; SMILES C=Cc1ccc(O)c(O)c1
- CO2 [carbon dioxide]: CHEBI:16526; formula CO2, charge 0; SMILES O=C=O
Reaction SMILES (left to right): O=C([O-])/C=C/C1=CC(O)=C(O)C=C1.[H+]>>C=CC1=CC=C(O)C(O)=C1.O=C=O
Status: approved, chemically balanced.
Cross-references: MetaCyc RXN-21078; KEGG R03367

Enzymes curated in Swiss-Prot (3 proteins, 3 organisms):
- Bacillus subtilis (strain 168): padC, Phenolic acid decarboxylase PadC (O07006; physiological direction left-to-right; experimental; PMID:9546183)
- Lactiplantibacillus plantarum (strain ATCC BAA-793 / NCIMB 8826 / WCFS1) (Lactobacillus plantarum): padA, Phenolic acid decarboxylase (F9ULL2; physiological direction left-to-right; experimental; PMID:29934329)
- Vibrio cholerae serotype O1 (strain ATCC 39315 / El Tor Inaba N16961): padC, Phenolic acid decarboxylase (Q9KPX2; physiological direction left-to-right; by similarity)

Literature: PMID:9546183, PMID:18416556, PMID:29934329
